Curated chemical-gene interactions, Comparative Toxicogenomics Database
Organism: Homo sapiens

The compound results in decreased activity of protein:
- ACHE (PMID 21251949)

Effects on cell and tissue processes:
- the compound results in increased cellular response to DNA damage stimulus, in Hep G2 Cells (PMID 19591892)

Compound: thiodicarb (MeSH C027971)
